Model for CsrABb regulation of the Rrp2-RpoN-RpoS pathway activation
Inactivation of bb0184, Which Encodes Carbon Storage Regulator A, Represses the Infectivity of Borrelia burgdorferi   . Ching Wooen Sze, et al. Infect Immun. 2011 Mar;79(3):1270-1279. PMC3067481, F9

Model for CsrABb regulation of the Rrp2-RpoN-RpoS pathway activation. We propose that CsrABb regulates the activation of the Rrp2-RpoN-RpoS pathway via the modulation of the level of Pta (BB0589). During the stationary phase, CsrABb reaches the maximum level and acts as a repressor to turn off the expression of Pta, which results in less conversion of acetyl-phosphate to acetyl-CoA and an increase in the intracellular level of acetyl-phosphate. An increased intracellular level of acetyl-phosphate leads to the autophosphorylation of Rrp2, which in turn activates the RpoN-RpoS cascade as well as the downstream RpoS-dependent genes. In the absence of CsrABb, the level of Pta is dysregulated and results in an enhanced conversion of acetyl-phosphate to acetyl-CoA. A low intracellular level of acetyl-phosphate prevents the autophosphorylation of Rrp2 and the activation of its downstream regulatory pathway.
